Peptidoglycan biosynthesis in Chloroflexus aurantiacus (strain ATCC 29366 / DSM 635 / J-10-fl)

Class: Cell wall biogenesis

Member: Phospho-N-acetylmuramoyl-pentapeptide-transferase, gene mraY (Caur_0759), UniProt A9WG76, EC 2.7.8.13
  UDP-N-acetyl-alpha-D-muramoyl-L-alanyl-gamma-D-glutamyl-meso-2,6-diaminopimeloyl-D-alanyl-D-alanine + di-trans,octa-cis-undecaprenyl phosphate = di-trans,octa-cis-undecaprenyl diphospho-N-acetyl-alpha-D-muramoyl-L-alanyl-D-glutamyl-meso-2,6-diaminopimeloyl-D-alanyl-D-alanine + UMP [RHEA:28386]
  Cofactors: Mg(2+)
  Location: Cell membrane; Multi-pass membrane protein
  Evidence for the pathway: by sequence model
Member: UDP-N-acetylenolpyruvoylglucosamine reductase, gene murB (Caur_0752), UniProt A9WG69, EC 1.3.1.98
  UDP-N-acetyl-alpha-D-muramate + NADP(+) = UDP-N-acetyl-3-O-(1-carboxyvinyl)-alpha-D-glucosamine + NADPH + H(+) [RHEA:12248]
  Cofactors: FAD
  Location: Cytoplasm
  Function: Cell wall formation.
  Evidence for the pathway: by sequence model
Member: UDP-N-acetylmuramate--L-alanine ligase, gene murC (Caur_0753), UniProt A9WG70, EC 6.3.2.8
  UDP-N-acetyl-alpha-D-muramate + L-alanine + ATP = UDP-N-acetyl-alpha-D-muramoyl-L-alanine + ADP + phosphate + H(+) [RHEA:23372]
  Location: Cytoplasm
  Function: Cell wall formation.
  Evidence for the pathway: by sequence model
